Organism: Homo sapiens

Regulation collected from pathway and interaction resources:
- ATM (Serine-protein kinase ATM) acts on [this gene product] [SPIKE; PMID 17525332]
- AR (Androgen receptor) regulates transcription of [this gene product] [HTRIdb; PMID 20610535]
- E2F1 (Transcription factor E2F1) represses transcription of [this gene product] [ExTRI, NTNU.Curated, TRRUST, DoRothEA confidence D; PMID 23839046]
- RELA (Transcription factor p65) induces transcription of [this gene product] [ExTRI, NTNU.Curated; PMID 23839046]
- hsa-miR-1182 targets the mRNA of [this gene product] [miRTarBase; PMID 31738400]
- hsa-miR-1238-3p targets the mRNA of [this gene product] [miRTarBase; PMID 32526477]

Intercellular roles and location: intracellular, plasma membrane

Target: FMN2
Identifier: Q9NZ56
Protein name: Formin-2